The translation initiating factor eIF4E and arginine methylation underlie G3BP1 function in dendritic spine development of neurons.
Source: Biofactoid, through Pathway Commons. Organism: Homo sapiens.
These relations were computed from reaction records, so a cited paper may support only one of the underlying steps.

Relations between its molecules:
PRMT8 changes the state of G3BP1.

Genes (2): G3BP1, PRMT8